Pathway figure: Comparative Genomics of the Waterfowl Innate Immune System
Paper: Comparative Genomics of the Waterfowl Innate Immune System. Elinor Jax, et al. Mol Biol Evol. 2022 Aug;39(8):msac160. PMC9356732, F4
Candidate Homo sapiens genes, from OCR of the figure and alias matching: TH, SPOP, ATG12, TRAF2, MAK, MAPK13, CHUK, NFKBIA, CXCL10, IL12A

Caption: Proportion of positively selected sites mapped on the RIG-I-like receptor signaling pathway from the KEGG database (; ; ). Each box represents one gene in the pathway and the color within the box shows the proportion of positively selected sites among all sites within the CDS for that particular gene. White indicates a value of 0, and darker shades of blue denote higher proportions. The proportion of selected sites was estimated from a total of 26 species of waterfowl using HyPhy (). Small boxes without a color indication were not included in the hybrid capture, usually because they were not yet annotated in the mallard genome at the beginning of this study.
